Pathway figure: microRNAs in Cancer Cell Response to Ionizing Radiation
Paper: microRNAs in Cancer Cell Response to Ionizing Radiation. Jennifer R. Czochor, et al. Antioxid Redox Signal. 2014 Jul 10;21(2):293-312. PMC4066235, FIG. 5.
Candidate Homo sapiens genes, from OCR of the figure and alias matching: H2AX, ATM, ATR, MIR421, MDM2, CDC25A, CDK1, CCNB1, MIR650, WEE1

Caption: G2/M cell cycle checkpoint activation in response to radiation-induced DNA damage. Similar to the G1/S checkpoint, IR induces DNA DSBs that are recognized by the MRN complex (not pictured), which activates ATM and ATR. ATM phosphorylates CHK2, which targets CDC25A for degradation. CDC25A is necessary for the removal of an inhibitory phosphate on CDK1. WEE1 kinase is responsible for this phosphorylation of CDK1. Degradation of CDC25A inhibits progression through the cell cycle. In addition, ATM activates p53, preventing its association with MDM2. p53 accumulation promotes p21 expression. p21 inhibits cyclin B1/CDK1, inducing cell cycle arrest. As with G1/S, miRNA regulation is observed in almost every member of the G2/M checkpoint. Bold miRNAs are multifaceted within the pathway. Underlined miRNAs play a role in almost every aspect of the DDR from signal transduction to apoptosis.
